EC 1.14.14.170: 8-epi-inunolide synthase (BRENDA)
Synonyms: CYP71BL6
BRENDA pathways: sesquiterpene lactone biosynthesis
MetaCyc pathways: costunolide biosynthesis

Protein in Inula hupehensis: studied in [Gou 2018]
Natural substrates and products in Inula hupehensis: germacra-1(10),4,11(13)-trien-12-oate + [reduced NADPH-hemoprotein reductase] + O2 -> 8alpha-hydroxygermacra-1(10),4,11(13)-trien-12-oate + [oxidized NADPH-hemoprotein reductase] + H2O (the product 8alpha-hydroxygermacra-1(10),4,11(13)-trien-12-oate spontaneously lactonizes to 8-epi-inunolide. The enzyme is involved in the biosynthesis of C12,8alpha-sesquiterpene lactone) [Gou 2018]
Substrates and products in Inula hupehensis: germacra-1(10),4,11(13)-trien-12-oate + [reduced NADPH-hemoprotein reductase] + O2 -> 8alpha-hydroxygermacra-1(10),4,11(13)-trien-12-oate + [oxidized NADPH-hemoprotein reductase] + H2O (the product 8alpha-hydroxygermacra-1(10),4,11(13)-trien-12-oate spontaneously lactonizes to 8-epi-inunolide) [Gou 2018]; germacra-1(10),4,11(13)-trien-12-oate + [reduced NADPH-hemoprotein reductase] + O2 -> 8-epi-inunolide + [oxidized NADPH-hemoprotein reductase] + 2 H2O (overall reaction. The product 8alpha-hydroxygermacra-1(10),4,11(13)-trien-12-oate spontaneously lactonizes to 8-epi-inunolide) [Gou 2018]
Cofactors in Inula hupehensis: cytochrome P-450 (heme-thiolate protein) [Gou 2018]
Function in Inula hupehensis: metabolism (the enzyme is involved in the biosynthesis of C12,8alpha-sesquiterpene lactone) [Gou 2018]
Source tissue in Inula hupehensis: flower (the highest level of CYP71BL6 transcript is observed in the leaves with relatively lower expression in the flowers, and much lower levels in the stems and roots) [Gou 2018]; leaf (the highest level of CYP71BL6 transcript is observed in the leaves with relatively lower expression in the flowers, and much lower levels in the stems and roots) [Gou 2018]; root (the highest level of CYP71BL6 transcript is observed in the leaves with relatively lower expression in the flowers, and much lower levels in the stems and roots) [Gou 2018]; stem (the highest level of CYP71BL6 transcript is observed in the leaves with relatively lower expression in the flowers, and much lower levels in the stems and roots) [Gou 2018]
pH optimum in Inula hupehensis: 7.5 (assay at) [Gou 2018]
Temperature optimum in Inula hupehensis: 28 °C (assay at) [Gou 2018]
Cloning in Inula hupehensis: expression in yeast [Gou 2018]
Names used in Inula hupehensis: CYP71BL6 [Gou 2018]

References:
[Gou 2018] Gou, J.; Hao, F.; Huang, C.; Kwon, M.; Chen, F.; Li, C.; Liu, C.; Ro, D.K.; Tang, H.; Zhang, Y. Discovery of a non-stereoselective cytochrome P450 catalyzing either 8alpha- or 8beta-hydroxylation of germacrene A acid from the Chinese medicinal plant, Inula hupehensis (2018), Plant J., 93, 92-106 .